MNXR179984: R03354_c

Reaction: UDP (MNXM1102128) + ADP (MNXM40333) + LacCer (MNXM732114) = UDP-alpha-D-galactose (MNXM1104754) + Glucocerebroside (MNXM728861)
Not balanced or not checked.
Compounds:
- UDP (MNXM1102128; chebi:58223), C9H11N2O12P2, charge -3, SMILES O=C1C=CN([C@@H]2O[C@H](COP(=O)([O-])OP(=O)([O-])[O-])[C@@H](O)[C@H]2O)C(=O)N1
- ADP (MNXM40333; chebi:456216), C10H12N5O10P2, charge -3, SMILES NC1=NC=NC2=C1N=CN2[C@@H]1O[C@H](COP(=O)([O-])OP(=O)([O-])[O-])[C@@H](O)[C@H]1O
- LacCer (MNXM732114; seedM:cpd00947), C31H56NO13*, charge 0, SMILES [*]C(=O)N[C@@H](CO[C@@H]1O[C@H](CO)[C@@H](O[C@@H]2O[C@H](CO)[C@H](O)[C@H](O)[C@H]2O)[C@H](O)[C@H]1O)[C@H](O)/C=C/CCCCCCCCCCCCC
- UDP-alpha-D-galactose (MNXM1104754; chebi:66914), C15H22N2O17P2, charge -2, SMILES O=C1C=CN([C@@H]2O[C@H](COP(=O)([O-])OP(=O)([O-])O[C@H]3O[C@H](CO)[C@H](O)[C@H](O)[C@H]3O)[C@@H](O)[C@H]2O)C(=O)N1
- Glucocerebroside (MNXM728861; seedM:cpd00878), C25H46NO8*, charge 0, SMILES [*]C(=O)N[C@@H](CO[C@@H]1O[C@H](CO)[C@@H](O)[C@H](O)[C@H]1O)[C@H](O)/C=C/CCCCCCCCCCCCC
EC numbers: 2.4.1.-

The same reaction in each source database:
- ModelSEED rxn31672 (R03354_c): UDP-galactose + Glucocerebroside = ADP + UDP + LacCer
